Reaction: 4-hydroxytryptamine (MNXM1100607) + Flavin (MNXM729101) + H2O (WATER) = Reduced flavin (MNXM728242) + O2 (MNXM735438) + tryptamine (MNXM806)
Not balanced or not checked.

The same reaction in each source database:
- ModelSEED: O2 + Tryptamine + Reduced flavin = H2O + H+ + Flavin + 4-hydroxytryptamine

Names: tryptamine 4-monooxygenase
EC numbers: 1.14.99.59 (tryptamine 4-monooxygenase)
Source identifiers: ModelSEED rxn45712
MetaNetX MNXR186458
